Pathological effect and consequence of insulin resistance
Insulin resistance in diabetes: The promise of using induced pluripotent stem cell technology. Ahmed K Elsayed, et al. World J Stem Cells. 2021 Mar 26;13(3):221-235. PMC8006014, F2

Pathological effect and consequence of insulin resistance. Genetic alterations and mutations in the insulin signaling pathway can lead to insulin resistance (IR) in the insulin-target tissues. The red stars indicate the reported genetically defective molecules, such as insulin receptor, insulin receptor substrates, p85, AKT and TBC1D4. In response to IR, the insulin target tissues (adipose tissue, skeletal muscle, liver, pancreas, brain and blood vessels) show activation of the catabolic processes and accumulation of toxic metabolic byproducts and the inflammatory cytokines, leading to pancreatic β-cell dysfunction and other metabolic disorders. INSR: Insulin receptor; IRS: Insulin receptor substrate; PDK1: Phosphatidylinositide dependent protein kinase 1; GSK3: Glycogen synthase kinase 3; FoxO: Forkhead box O; mTORC: mTOR complex; GTP: Guanosine triphosphate; FFAs: Free fatty acids.

Candidate Homo sapiens genes, from OCR of the figure and alias matching: INSR, PTEN, GRB2, PDE3B, BAD, FOXO1
